inhibitor of nuclear factor kappa-B kinase subunit alpha
KEGG ortholog K04467
Symbol: IKBKA, IKKA, CHUK
EC: 2.7.11.10

[Pathways]
  Antifolate resistance (map01523)
  MAPK signaling pathway (map04010)
  Ras signaling pathway (map04014)
  Chemokine signaling pathway (map04062)
  NF-kappa B signaling pathway (map04064)
  FoxO signaling pathway (map04068)
  mTOR signaling pathway (map04150)
  PI3K-Akt signaling pathway (map04151)
  Apoptosis (map04210)
  Osteoclast differentiation (map04380)
  Cadherin signaling (map04519)
  Toll-like receptor signaling pathway (map04620)
  NOD-like receptor signaling pathway (map04621)
  RIG-I-like receptor signaling pathway (map04622)
  Cytosolic DNA-sensing pathway (map04623)
  C-type lectin receptor signaling pathway (map04625)
  IL-17 signaling pathway (map04657)
  Th1 and Th2 cell differentiation (map04658)
  Th17 cell differentiation (map04659)
  T cell receptor signaling pathway (map04660)
  B cell receptor signaling pathway (map04662)
  TNF signaling pathway (map04668)
  Adipocytokine signaling pathway (map04920)
  Alcoholic liver disease (map04936)
  Alzheimer disease (map05010)
  Epithelial cell signaling in Helicobacter pylori infection (map05120)
  Pathogenic Escherichia coli infection (map05130)
  Shigellosis (map05131)
  Salmonella infection (map05132)
  Yersinia infection (map05135)
  Chagas disease (map05142)
  Toxoplasmosis (map05145)
  Hepatitis C (map05160)
  Hepatitis B (map05161)
  Measles (map05162)
  Human cytomegalovirus infection (map05163)
  Influenza A (map05164)
  Human papillomavirus infection (map05165)
  Human T-cell leukemia virus 1 infection (map05166)
  Kaposi sarcoma-associated herpesvirus infection (map05167)
  Herpes simplex virus 1 infection (map05168)
  Epstein-Barr virus infection (map05169)
  Human immunodeficiency virus 1 infection (map05170)
  Coronavirus disease - COVID-19 (map05171)
  Pathways in cancer (map05200)
  Chemical carcinogenesis - reactive oxygen species (map05208)
  Pancreatic cancer (map05212)
  Prostate cancer (map05215)
  Chronic myeloid leukemia (map05220)
  Acute myeloid leukemia (map05221)
  Small cell lung cancer (map05222)
  PD-L1 expression and PD-1 checkpoint pathway in cancer (map05235)
  Lipid and atherosclerosis (map05417)
  Fluid shear stress and atherosclerosis (map05418)

[Diseases]
  Cocoon syndrome (H00882)
  Lethal-type popliteal pterygium syndrome (H01931)

[Functional classification]
  KEGG Orthology (KO) > Brite Hierarchies > Protein families: metabolism > Protein kinases
  Enzymes > 2. Transferases > 2.7  Transferring phosphorus-containing groups > 2.7.11  Protein-serine/threonine kinases > 2.7.11.10  IkappaB kinase
  Protein kinases > Serine/threonine kinases: Other > IKK family [OT]

[Genes in model organisms]
  Homo sapiens (human): CHUK
  Mus musculus (house mouse): Chuk
  Rattus norvegicus (rat): Chuk
  Danio rerio (zebrafish): chuk

[Cross-references]
  GO: 0008384

[References]
  Regnier CH et al. Identification and characterization of an IkappaB kinase. Cell 90:373-83 (1997) PMID:9244310
  Razani B et al. Negative feedback in noncanonical NF-kappaB signaling modulates NIK stability through IKKalpha-mediated phosphorylation. Sci Signal 3:ra41 (2010) doi:10.1126/scisignal.2000778
